UBAP1: pathway-derived functional interactions
Reactome functional interaction network. Organism: Homo sapiens.

UBAP1 acts on [activation, catalysis, same complex, shared input] RPS27A, UBA52, UBB, UBC.
UBAP1 acts on [activation] ARL13B, CETN1, CFTR, HBB, HDAC6, HSPA8, IFT88, PARK7, PCNT, PLIN2, PLIN3, PPIA, RNASE1.
UBAP1 is functionally linked, without direction, to [same complex, same reaction, shared input] CHMP2A, CHMP2B, CHMP3, CHMP4A, CHMP4B, CHMP4C, CHMP6, CHMP7, VPS4A.
UBAP1 is functionally linked, without direction, to [same complex, same reaction] CHMP1A.
UBAP1 is functionally linked, without direction, to [same complex, shared input] CHMP5, NEDD4L, PDCD6IP, SNF8, VPS25, VPS36, VPS4B, VTA1.
UBAP1 is functionally linked, without direction, to [same complex] TSG101, VPS28, VPS37A, VPS37B, VPS37C, VPS37D.
UBAP1 is functionally linked, without direction, to [shared input] HGS, STAM, STAM2.